1-hydroxyphenanthrene
Danio rerio, Comparative Toxicogenomics Database, MeSH C092102

1-hydroxyphenanthrene results in increased expression of protein:
- cyp1a (PMID 29094189)

Effects on cell and tissue processes:
- 1-hydroxyphenanthrene affects chemosensory behavior, in Embryo, Nonmammalian (PMID 29094189)
- 1-hydroxyphenanthrene affects embryo development, in Embryo, Nonmammalian (PMID 29094189)
- 1-hydroxyphenanthrene affects larval development, in Yolk Sac (PMID 29094189)
- 1-hydroxyphenanthrene affects larval development, in Body Regions (PMID 29094189)
- [1-hydroxyphenanthrene affects larval development] which affects pectoral fin development, in Body Regions (PMID 29094189)
- 1-hydroxyphenanthrene affects optomotor response, in Embryo, Nonmammalian (PMID 29094189)
